Riboflavin biosynthesis in Citrifermentans bemidjiense (strain ATCC BAA-1014 / DSM 16622 / JCM 12645 / Bem) (Geobacter bemidjiensis)

Class: Cofactor biosynthesis

Sub-pathway: riboflavin from 2-hydroxy-3-oxobutyl phosphate and 5-amino-6-(D-ribitylamino)uracil
Step 1 of 2: 6,7-dimethyl-8-ribityllumazine synthase, gene ribH (Gbem_3021), UniProt B5E854, EC 2.5.1.78
  (2S)-2-hydroxy-3-oxobutyl phosphate + 5-amino-6-(D-ribitylamino)uracil = 6,7-dimethyl-8-(1-D-ribityl)lumazine + phosphate + 2 H2O + H(+) [RHEA:26152]
  Function: Catalyzes the formation of 6,7-dimethyl-8-ribityllumazine by condensation of 5-amino-6-(D-ribitylamino)uracil with 3,4-dihydroxy-2-butanone 4-phosphate. This is the penultimate step in the biosynthesis of riboflavin.
  Evidence for the pathway: by sequence model
